RHEA:36655: demethyldecarbamoylnovobiocin O-methyltransferase

Enzyme classification: EC 2.1.1.285, demethyldecarbamoylnovobiocin O-methyltransferase
Equation: desmethyldescarbamoylnovobiocin + S-adenosyl-L-methionine = descarbamoylnovobiocin + S-adenosyl-L-homocysteine + H(+)
Left side:
- desmethyldescarbamoylnovobiocin [desmethyldescarbamoylnovobiocin(1−)]: CHEBI:73957; formula C29H32NO10, charge -1; SMILES CC(C)=CCc1cc(C(=O)Nc2c([O-])c3ccc(O[C@@H]4OC(C)(C)[C@H](O)[C@@H](O)[C@H]4O)c(C)c3oc2=O)ccc1O
- S-adenosyl-L-methionine [S-adenosyl-L-methionine zwitterion]: CHEBI:59789; formula C15H23N6O5S, charge 1; SMILES C[S+](CC[C@H]([NH3+])C(=O)[O-])C[C@H]1O[C@@H](n2cnc3c(N)ncnc32)[C@H](O)[C@@H]1O
Right side:
- descarbamoylnovobiocin [descarbamoylnovobiocin(1−)]: CHEBI:73955; formula C30H34NO10, charge -1; SMILES CO[C@@H]1[C@@H](O)[C@@H](O)[C@H](Oc2ccc3c([O-])c(NC(=O)c4ccc(O)c(CC=C(C)C)c4)c(=O)oc3c2C)OC1(C)C
- S-adenosyl-L-homocysteine [S-adenosyl-L-homocysteine zwitterion]: CHEBI:57856; formula C14H20N6O5S, charge 0; SMILES Nc1ncnc2c1ncn2[C@@H]1O[C@H](CSCC[C@H]([NH3+])C(=O)[O-])[C@@H](O)[C@H]1O
- H(+) [hydron]: CHEBI:15378; formula H, charge 1; SMILES [H+]
Reaction SMILES (left to right): CC(C)=CCC1=CC(C(=O)NC2=C([O-])C3=C(OC2=O)C(C)=C(O[C@@H]2OC(C)(C)[C@H](O)[C@@H](O)[C@H]2O)C=C3)=CC=C1O.C[S+](CC[C@H]([NH3+])C(=O)[O-])C[C@H]1O[C@@H](N2C=NC3=C2N=CN=C3N)[C@H](O)[C@@H]1O>>CO[C@@H]1[C@@H](O)[C@@H](O)[C@H](OC2=C(C)C3=C(C=C2)C([O-])=C(NC(=O)C2=CC=C(O)C(CC=C(C)C)=C2)C(=O)O3)OC1(C)C.NC1=NC=NC2=C1N=CN2[C@@H]1O[C@H](CSCC[C@H]([NH3+])C(=O)[O-])[C@@H](O)[C@H]1O.[H+]
Status: approved, chemically balanced.
Cross-references: MetaCyc RXN-14545; KEGG R06771

Enzymes curated in Swiss-Prot (1 proteins, 1 organisms):
- Streptomyces niveus (Streptomyces spheroides): novP, Demethyldecarbamoylnovobiocin O-methyltransferase (Q9L9F2; experimental; PMID:14694473)

Literature: PMID:19857499, PMID:14694473
